BMP signaling pathway
Organism: Danio rerio. WikiPathways WP211.
Classified as: Bone morphogenetic proteins signaling pathway

The bone morphogenetic protein (BMP) signalling pathway play critical roles in germ layer induction and patterning in early zebrafish embryos. Smad2/3 and Smad1/5/8 are intracellular effectors of BMPs. These Smads regulate, in cooperation with other factors, transcription of hundreds of target genes in the nucleus. The activity and stability of Smads are regulated by phosphorylation modifications.

Interactions (the order is not curated; it follows the arrows of the diagram):
1. prdc (grem2b) inhibits bmp2b/swirl(swr)
2. gremlin 1 (grem1a) inhibits bmp2b/swirl(swr)
3. (follistatin (fsta), follistatin-like 1 (fstl1a), follistatin (fstl3), noggin2, noggin1, follistatin like, follistatin 2 (fstb), noggin3 (nog3)) inhibits (bmp5, bmp4)
4. (bmp1b/tolloid (wu:fj33h12), bmp1b/tolloid, bmp1a/tolloid, tolloid-like 1/mini fin (mfn) (tll1)) inhibits chordin/dino(din) (inhibited by (twsg1a, twsg1b))
5. chordin/dino(din) inhibits (bmp5, bmp4)
6. smurf-1(WWP1) inhibits (smad1, smad8, smad5/somitabun (sbn))
7. BMP target genes [nucleus] leads to ZF marker genes; danio rerio bmp targets; putative Xenopus direct bmp targets; Gata genes (msx a (msx2a), vent (ventx), tbx2a, hrb, snai2, tbx2b, gata5, snai1a, id3, msx c (msx3), rack1 (gnb2l1), gata6, deltaNP63/tp73l (tp63), rpl15, gata2 (gata2a), gata3, msx d (msx2b), gata4, pcca, Nucleoporin like protein RAB (agfg1b), Ubiquitin carrier protein (ube2s), msx e (msx1a), goosecoid (gsc), kheper/zfhx1, msx b (msx1b), snai1b, vox, gata1/vlad tepes (vlt) (gata1a)) (dashed line)
8. (smad6a, smad6 (smad6b), smad7, smurf2, smad6b) inhibits (smad1, smad8, smad5/somitabun (sbn))

Also drawn, without a connecting line: BMP ligands (bmp1b, bmp6, bmp5l, bmp1l, bmper, bmp5, bmp1a, bmp2b, bmp4, crim1, bmp15, bmp3, bmp8 (bmp8a), bmp2a, admp, bmp7); bmp7/snailhouse (snh) (bmp7a); acvr1/lost a fin (laf) (acvr1l); bmpr1a (bmpr1aa); bmpr1bb; acvrl1/violet beauregarde (vbg); acvr2b (acvr2ba); bmpr2 (bmpr2b); bambi (bambia); crim1; bmpr1ba; bmpr2 (bmpr2a); bambi (bambib); bmpr1ab; snip1 [nucleus]

Genes and proteins (81): bmp1b, msx2a, ventx, bmp6, tbx2a, bmp5, bmp1l, bmpr1aa, bambib, hrb, smad1, snai2, acvr2ba, bmper, tbx2b, fsta, bmp1a, gata5, twsg1a, snai1a, smad6a, id3, bmpr1bb, bmp2b, msx3, smurf-1(WWP1), rack1, smad6b, bmp4, gata6, tp63, crim1, rpl15, smad8, bmp15, bmp3, wu:fj33h12, gata2a, smad10a, gata3, fstl1a, smad7, grem2b, bambia, smurf2, msx2b, acvr1l, gata4, pcca, agfg1b, fstl3, ube2s, smad4a, msx1a, chordin/dino(din), noggin2, bmp8a, bmp2a, gsc, grem1a, twsg1b, bmpr2a, admp, bmp7a, acvrl1, noggin1, bmpr1ba, bmpr2b, bmpr1ab, snip1, kheper/zfhx1, follistatin like, smad5, msx1b, fstb, snai1b, smad4, tll1, nog3, vox, gata1a

Diagram labels: binds BMP-2 and BMP-4; degradation of Smad1 and Smad5
References:
- Krens SF et al. (2008) ERK1 and ERK2 MAPK are key regulators of distinct gene sets in zebrafish embryogenesis. BMC Genomics. PMID 18442396
- Liu X et al. (2016) Detection of Smad Signaling in Zebrafish Embryos. Methods Mol Biol. PMID 26520131